TIRAP (toll-interleukin 1 receptor (TIR) domain containing adaptor protein)
Signalling relations curated in SPIKE. Organism: Homo sapiens.

- Upstream: TLR4 activates (+) TIRAP by physical interaction [Kawai 2006, PMID 16410796]
- Upstream: TLR1:TLR2 activates (+) TIRAP by physical interaction [Kawai 2006, PMID 16410796]
- Upstream: TLR2:TLR6 activates (+) TIRAP by glycosylation [Kawai 2006, PMID 16410796]
- Upstream: BTK inhibits (-) TIRAP by phosphorylation [Li 2010, PMID 19775907]
- Downstream: TIRAP activates (+) MYD88 by physical interaction [Kawai 2006, PMID 16410796]
- Interacts with: CD247 (IP) [PMID 16189514]; MYD88 (IP) [PMID 16189514, 17583698]; IRAK2 (Y2H) [PMID 17145710]; TLR4 (Y2H) [PMID 17145710]